L-histidine degradation into L-glutamate in Streptococcus sanguinis (strain SK36)

Class: Amino-acid degradation

Sub-pathway: N-formimidoyl-L-glutamate from L-histidine
Step 1 of 3: Histidine ammonia-lyase, gene hutH (SSA_0429), UniProt A3CL24, EC 4.3.1.3
  L-histidine = trans-urocanate + NH4(+) [RHEA:21232]
  Location: Cytoplasm
  Evidence for the pathway: by sequence model
Step 3 of 3: Imidazolonepropionase, gene hutI (SSA_0436), UniProt A3CL31, EC 3.5.2.7
  4-imidazolone-5-propanoate + H2O = N-formimidoyl-L-glutamate [RHEA:23660]
  Cofactors: Zn(2+), Fe(3+)
  Location: Cytoplasm
  Function: Catalyzes the hydrolytic cleavage of the carbon-nitrogen bond in imidazolone-5-propanoate to yield N-formimidoyl-L-glutamate. It is the third step in the universal histidine degradation pathway.
  Evidence for the pathway: by sequence model
